Effects of RSV on the regulation of microRNAs and BMP2 signalling in protecting bone
Revisiting Resveratrol as an Osteoprotective Agent: Molecular Evidence from In Vivo and In Vitro Studies. Haryati Ahmad Hairi, et al. Biomedicines. 2023 May;11(5). PMC10216404, F4

The effects of RSV on the regulation of microRNAs and BMP2 signalling in protecting bone. The interaction of specific microRNAs and BMP2 results in the downregulation of Nox4/NF-B pathway activity and upregulation of SMAD/RUNX2 protein to promote osteoblast proliferation, differentiation, and calcium deposition. Abbreviation: miR: microRNA; BMP2: bone morphogenetic protein 2; SMAD: Suppressor of mothers against decapentaplegic. Nox4: NADPH Oxidase 4; NF-κB: Nuclear factor-κB; ALP: Alkaline phosphatase; RUNX2: runt-related transcription factor; OPG: osteoprotegerin

Possible Homo sapiens genes, matched automatically to the figure's text: BMP2, NOX4, RUNX2, MSC
